MNXR175689: R203-RXN.c

Reaction: nitrite (MNXM107) + NADP(+) (MNXM5) + 1,2-dinitroglycerol (MNXM731730) = nitroglycerin (MNXM12469) + NADPH (MNXM738702)
Mass and charge balanced.
EC numbers: 1.7.3.-

The same reaction in each source database:
- Rhea 80131: nitroglycerin + NADPH = 1,2-dinitroglycerol + nitrite + NADP(+)
- ModelSEED rxn20680 (R203-RXN.c): NADPH + H+ + Nitroglycerin = NADP + Nitrite + 1,2,3-propanetriol 1,2-dinitrate
